hydroxide ion (cpd15275) in ModelSEED biochemistry

formula H2O, charge 0, mass 18.0

BiGG h2o, oh1

Formed in:
- Phosphate [inside] + hydroxide ion [outside] <=> Phosphate [outside] + hydroxide ion [inside] (rxn09722)
- L-Glutamate [inside] + hydroxide ion [outside] <=> L-Glutamate [outside] + hydroxide ion [inside] (rxn09750)